(24S)-hydroxycholesterol 24-sulfate (cpd37580) in ModelSEED biochemistry

formula C27H45O5S, charge -1; SMILES CC(C)[C@H](CC[C@@H](C)[C@H]1CC[C@H]2[C@@H]3CC=C4C[C@@H](O)CC[C@]4(C)[C@H]3CC[C@]12C)OS(=O)(=O)[O-]; InChIKey ZNASARDBUYPQRC-XWXSNNQWSA-M

Synonyms: (3beta,24S)-3-hydroxycholest-5-en-24-yl sulfate

ChEBI 136566

Formed in:
- 3-phosphoadenylylsulfate + Cerebrosterol <=> Adenosine 3-5-bisphosphate + H+ + (24S)-hydroxycholesterol 24-sulfate (rxn53304)
Consumed in:
- 3-phosphoadenylylsulfate + (24S)-hydroxycholesterol 24-sulfate <=> Adenosine 3-5-bisphosphate + H+ + (24S)-hydroxycholesterol 3,24-disulfate (rxn53306)